Organism: Homo sapiens
Source: CORUM
Cell line: HEK293T cells
Purification: anti tag coimmunoprecipitation
Reference: PMID 12930902

Subunits (5):
- CHTF18 (chromosome transmission fidelity factor 18): Chromosome transmission fidelity protein 18 homolog
- RFC2 (replication factor C subunit 2): Replication factor C subunit 2
- RFC3 (replication factor C subunit 3): Replication factor C subunit 3
- RFC4 (replication factor C subunit 4): Replication factor C subunit 4
- RFC5 (replication factor C subunit 5): Replication factor C subunit 5

Complex: CHTF18-RFC2-5 complex
Synonyms: CTF18-RFC subcomplex
Functions: DNA binding; nucleus; DNA replication; chromosome segregation; ATP hydrolysis activity
